Text mining of the figure suggests these Homo sapiens genes: CTNNB1, APC, RHOA, RAC1, LATS1, LATS2, LEF1, DKK1, ATF2, JUN

Caption: Overview of canonical and alternative Wnt signaling pathways. Canonical Wnt signaling is defined by the activation of β-catenin-dependent transcription [via T-cell factor/lymphoid enhancer factor(TCF/LEF)] downstream of Wnt receptors. In the absence of Wnt ligands, β-catenin is held in the destruction complex of proteins that includes Axin, APC, Ser/Thr kinases CK1 and GSK3, and E3-ubiquitin ligase β-TrCP. Sequential phosphorylation (by CK1 and GSK3) and ubiquitination (by β-TrCP) of β-catenin promotes its proteosomal degradation. Binding of Wnt ligands (classically Wnt3a) to frizzled (FZD) and LRP5/6 receptors leads to recruitment of the destruction complex to the membrane via Dvl and Axin, which blocks β-catenin ubiquitination by β-TrCP. The destruction complex then becomes saturated with β-catenin, allowing newly synthesized β-catenin to accumulate in the cytoplasm and translocate to the nucleus where it associates with TCF/LEF transcription factors to regulate gene expression. Rspo (R-spondin) proteins can enhance Wnt signaling by binding LGR4/5/6 receptors to antagonize the RNF43/ZNRF3 transmembrane E3 ligases that remove Wnt receptors from the cell surface. The alternative Wnt-YAP/TAZ pathway (as defined by Park et al., ). Wnt5a/b and Wnt3a ligands induce the activation of YAP/TAZ via FZD and ROR1/2 co-receptors, independently of LRP5/6 and β-catenin. Activation of FZD-ROR1/2 couples to Gα12/13 G-protein subunits, leading to activation of RhoA and subsequent inhibition of LATS1/2 kinases (major YAP/TAZ Ser/Thr kinases). Inhibition of LATS1/2 leads to YAP/TAZ dephosphorylation, stabilization and translocation to the nucleus where their interaction with TEAD transcription factors promotes gene regulation. Wnt-YAP/TAZ target genes such as DKK1 lead to the inhibition of canonical Wnt/β-catenin signaling. Wnt/Ca2+signaling. Activation of FZD stimulates the activity of phospholipase C (PLC) via Dvl and G proteins, leading to increases in intracellular Ca2+ levels. Ca2+ activates calmodulin-dependent protein kinase II (CaMKII), protein kinase C (PKC) and the transcription factors NFAT and ATF2. Activation of PKC by Ca2+ can cause actin cytoskeleton rearrangements via Cdc42 activity. Wnt/PCP (planar cell polarity) signaling. Wnt signaling via FZD with co-receptors ROR1/2 or RYK may activate G proteins and Dvl to stimulate RhoA (via Dvl-Daam) and ROCK activity, leading to rearrangement of the actin cytoskeleton. Activation of G proteins can also stimulate Rac1, leading to JNK-mediated phosphorylation of c-JUN and transcriptional activity via AP-1.
Paper: Wnt Signaling Is a Major Determinant of Neuroblastoma Cell Lineages. Marianna Szemes, et al. Front Mol Neurosci. 2019;12:90. PMC6476918, F1
Pathway figure: Canonical and alternative Wnt signaling pathways
